Biosynthesis of salinipostin G, Salinipostin G, Salinipostin A, Salinipostin B and 8 more in Salinispora tropica CNB-440

Organism: Salinispora tropica CNB-440 (NCBI taxon 369723)
Biosynthetic class: other, aminocoumarin
Locus: NC_009380.1, positions 4714378-4725672
Annotation: completeness unknown, quality questionable.

Compounds
- salinipostin G: C23H41O6P, 444.2641 Da; class Lactone; SMILES CCCCCCCCCCCCCCO[P@]1(=O)OC[C@@H]2COC(=O)C2=C(CCC)O1; structure evidence: NMR [doi:10.1021/jo5024409]; database ids pubchem:122222708, npatlas:NPA02161
- Salinipostin G: C23H41O6P, 444.2641 Da; class Lactone; SMILES CCCCCCCCCCCCCCO[P@]1(=O)OC[C@@H]2COC(=O)C2=C(O1)CCC; bioactivity: antimalarial at 1.52 micromolar; structure evidence: NMR [doi:10.1021/jo5024409]; database ids npatlas:NPA002161
- Salinipostin A: C25H45O6P, 472.2954 Da; class Lactone; SMILES CCCCCCCCCCCCCCCO[P@]1(=O)OC[C@@H]2COC(=O)C2=C(O1)CCCC; bioactivity: antimalarial at 49.6 micromolar; structure evidence: NMR [doi:10.1021/jo5024409]; database ids npatlas:NPA000195
- Salinipostin B: C24H43O6P, 458.2797 Da; class Lactone; SMILES CCCCCCCCCCCCCCO[P@]1(=O)OC[C@@H]2COC(=O)C2=C(O1)CCCC; bioactivity: antimalarial at 32.0 micromolar; structure evidence: NMR [doi:10.1021/jo5024409]; database ids npatlas:NPA010069
- Salinipostin C: C23H41O6P, 444.2641 Da; class Lactone; SMILES CCCCCCCCCCCCCO[P@]1(=O)OC[C@@H]2COC(=O)C2=C(O1)CCCC; bioactivity: antimalarial at 0.05 micromolar, antimalarial at 50.0 nanomolar; structure evidence: NMR [doi:10.1021/jo5024409]; database ids npatlas:NPA005910
- Salinipostin D: C24H43O6P, 458.2797 Da; class Lactone; SMILES CCCCCCCCCCCCCCO[P@]1(=O)OC[C@@H]2COC(=O)C2=C(O1)CC(C)C; bioactivity: antimalarial at 0.139 micromolar; structure evidence: NMR [doi:10.1021/jo5024409]; database ids npatlas:NPA001150
- Salinipostin E: C23H41O6P, 444.2641 Da; class Lactone; SMILES CCCCCCCCCCCCCO[P@]1(=O)OC[C@@H]2COC(=O)C2=C(O1)CC(C)C; bioactivity: antimalarial at 0.415 micromolar; structure evidence: NMR [doi:10.1021/jo5024409]; database ids npatlas:NPA014774
- Salinipostin F: C24H43O6P, 458.2797 Da; class Lactone; SMILES CCCCCCCCCCCCCCCO[P@]1(=O)OC[C@@H]2COC(=O)C2=C(O1)CCC; bioactivity: antimalarial at 0.082 micromolar; structure evidence: NMR [doi:10.1021/jo5024409]; database ids npatlas:NPA012311
- Salinipostin H: C22H39O6P, 430.2484 Da; class Lactone; SMILES CCCCCCCCCCCCCO[P@]1(=O)OC[C@@H]2COC(=O)C2=C(O1)CCC; bioactivity: antimalarial at 3.22 micromolar; structure evidence: NMR [doi:10.1021/jo5024409]; database ids npatlas:NPA008595
- Salinipostin I: C23H41O6P, 444.2641 Da; class Lactone; SMILES CCCCCCCCCCCCCCCO[P@]1(=O)OC[C@@H]2COC(=O)C2=C(O1)CC; bioactivity: antimalarial at 0.266 micromolar; structure evidence: NMR [doi:10.1021/jo5024409]; database ids npatlas:NPA008358
- Salinipostin J: C22H39O6P, 430.2484 Da; class Lactone; SMILES CCCCCCCCCCCCCCO[P@]1(=O)OC[C@@H]2COC(=O)C2=C(O1)CC; bioactivity: antimalarial at 8.7 micromolar; structure evidence: NMR [doi:10.1021/jo5024409]; database ids npatlas:NPA008390
- Salinipostin K: C21H37O6P, 416.2328 Da; class Lactone; SMILES CCCCCCCCCCCCCO[P@]1(=O)OC[C@@H]2COC(=O)C2=C(O1)CC; bioactivity: antimalarial at 0.126 micromolar; structure evidence: NMR [doi:10.1021/jo5024409]; database ids npatlas:NPA009946

Genes, in cluster order
- STROP_RS20900 (WP_012015337.1; 885 aa, + strand): phosphoenolpyruvate synthase. predicted role: biosynthetic, additional; domains PPDK_N; EC 2.7.9.2
- STROP_RS20905 (WP_012015338.1; 561 aa, + strand): AMP-binding protein. predicted role: biosynthetic, additional; domain order CAL_domain
- STROP_RS20910 (WP_012015339.1; 558 aa, + strand): hypothetical protein
- STROP_RS20915 (WP_012015340.1; 86 aa, + strand): phosphopantetheine-binding protein. predicted role: biosynthetic, additional; domain order PP-binding
- STROP_RS20920 (WP_012015341.1; 366 aa, + strand): SDR family oxidoreductase. predicted role: biosynthetic, additional; domain order NAD_binding_4
- STROP_RS20925 (WP_012015342.1; 326 aa, + strand): nucleoside-diphosphate kinase
- STROP_RS20930 (WP_043535521.1; 312 aa, + strand): UbiA family prenyltransferase
- STROP_RS20935 (WP_026275164.1; 295 aa, + strand): LLM class F420-dependent oxidoreductase. predicted role: biosynthetic, additional; EC 1.-.-.-
- spt9 (STROP_RS20940, WP_012015345.1; 319 aa, + strand): gamma-butyrolactone synthase. predicted role: biosynthetic; domains AfsA

References: PMID 29229817, doi:10.1021/jo5024409, doi:10.1016/j.chembiol.2020.01.001